Reaction: (6E)-8-oxogeranial + H(+) + NADPH = NADP(+) + (6E)-8-oxogeraniol
Mass and charge balanced.
Compounds:
- (6E)-8-oxogeranial (MNXM1790; chebi:64239), C10H14O2, charge 0, SMILES C/C(C=O)=C\CC/C(C)=C/C=O
- H(+) (MNXM1; mnx:PROTON), H, charge 1, SMILES [H+]
- NADPH (MNXM738702; chebi:57783), C21H26N7O17P3, charge -4, SMILES NC(=O)C1=CN([C@@H]2O[C@H](COP(=O)([O-])OP(=O)([O-])OC[C@H]3O[C@@H](N4C=NC5=C4N=CN=C5N)[C@H](OP(=O)([O-])[O-])[C@@H]3O)[C@@H](O)[C@H]2O)C=CC1
- NADP(+) (MNXM5; chebi:58349), C21H25N7O17P3, charge -3, SMILES NC(=O)C1=CC=C[N+]([C@@H]2O[C@H](COP(=O)([O-])OP(=O)([O-])OC[C@H]3O[C@@H](N4C=NC5=C4N=CN=C5N)[C@H](OP(=O)([O-])[O-])[C@@H]3O)[C@@H](O)[C@H]2O)=C1
- (6E)-8-oxogeraniol (MNXM733500; chebi:64236), C10H16O2, charge 0, SMILES C/C(C=O)=C\CC/C(C)=C/CO

The same reaction in each source database:
- KEGG: (6E)-8-Oxogeraniol + NADP+ <=> (6E)-8-Oxogeranial + NADPH + H+
- MetaCyc: (6E)-8-oxogeraniol + NADP+ => (6E)-8-oxogeranial + NADPH + H+
- Rhea: (6E)-8-oxogeraniol + NADP(+) = (6E)-8-oxogeranial + NADPH + H(+)
- ModelSEED: NADP + (6E)-8-oxogeraniol = NADPH + H+ + 8-Oxogeranial

Names: (6E)-8-oxogeraniol:NADP+ oxidoreductase; R09929; 8-hydroxygeraniol dehydrogenase
EC numbers: 1.1.1.-; 1.1.1.324 (8-hydroxygeraniol dehydrogenase)
Source identifiers: KEGG R09929, MetaCyc RXN-9370, Rhea 32615, ModelSEED rxn16769
MetaNetX MNXR113326
